TUBA1B (tubulin alpha 1b)
Homo sapiens, PhosphoSitePlus regulatory sites

Protein type: Cytoskeletal; Motility/polarity/chemotaxis
UniProt: P68363

Modified sites with a known effect (2):
- K40 trimethylation: DGQMPSDkTIGGGDD | domain Tubulin | process: cell cycle regulation; cytoskeletal reorganization | PMID 27518565
- K394 methylation: AWARLDHkFDLMYAK | function: molecular association, regulation | other binding: Other (disrupted) | note: inhibits microtubule assembly | PMID 8097117
